# KLC1
Organism: Homo sapiens
Identifier: Q07866
Protein name: Kinesin light chain 1

Regulation collected from pathway and interaction resources:
- PRKAA2 (5'-AMP-activated protein kinase catalytic subunit alpha-2) acts on KLC1 [dbPTM; PMID 18669648, 20074060]
- PRKAB1 (5'-AMP-activated protein kinase subunit beta-1) acts on KLC1 [dbPTM; PMID 18669648, 20074060]
- MAPK1 (Mitogen-activated protein kinase 1) inhibits KLC1 [SIGNOR, iPTMnet; PMID 21385839]
- MAPK3 (Mitogen-activated protein kinase 3) inhibits KLC1 [SIGNOR, iPTMnet; PMID 21385839]
- PRKAA1 (5'-AMP-activated protein kinase catalytic subunit alpha-1) acts on KLC1 [HPRD, PhosphoSite, iPTMnet, phosphoELM; PMID 20074060]
- SPAG9 (C-Jun-amino-terminal kinase-interacting protein 4) inhibits KLC1 [HPRD, Wang; PMID 15987681]
- Signalling regulators without a cited paper, each inhibits KLC1: ARF6, DCTN1, DCTN2, DCTN3, DCTN4, DCTN5, DCTN6, ERCC3, ERCC5, FGF10, INTS12 [Wang]
- Small molecules without a cited paper, each acts on KLC1: 3385, 60838 [CancerDrugsDB]
- Phosphorylation at Ser460 by MAPK3 [SIGNOR; PMID 21385839]; MAPK1 [SIGNOR; PMID 21385839]
- Phosphorylation at Ser521 by PRKAB1 [dbPTM; PMID 18669648, 20074060]; PRKAA2 [dbPTM; PMID 18669648, 20074060]; PRKAA1 [HPRD, PhosphoSite, phosphoELM]
- Phosphorylation at Ser524 by PRKAB1 [dbPTM; PMID 18669648, 20074060]; PRKAA2 [dbPTM; PMID 18669648, 20074060]
- Binding partners, no direction known: APP [BioGRID, HPRD; PMID 11144355, 17332754]; BNIP2 [ELM, HuRI, InnateDB; PMID 19861499, 25472445, 25416956]; KLC2 [HINT, HPRD; PMID 26496610, 33961781, 35271311, 17332754]; LRSAM1 [HPRD, SPIKE; PMID 16169070, 16713569]; MAPK8IP1 [CA1, Cui2007, HPRD, InnateDB, Wang; PMID 11238452, 11907332, 12893827, 19491104]; MAPK8IP3 [HINT, HPRD, HuRI, InnateDB; PMID 11106729, 19211056]; YWHAB [DOMINO, HINT, HPRD, IntAct, SPIKE; PMID 15324660, 17353931, 33961781, 35271311, 36931259, 17145710]; YWHAG [HINT, IntAct, SPIKE; PMID 17353931, 33961781, 35271311, 36931259, 17145710]; YWHAZ [HINT, IntAct, SPIKE; PMID 17353931, 33961781, 35271311, 36931259, 17145710]

Intercellular roles and location: intracellular